MRPL11: innate immunity interactions
Curated in InnateDB. Organism: Homo sapiens.

APP physically associates with MRPL11 (physical association). protein array, PMID 21832049
RNF2 (RING1B) physically associates with MRPL11 (physical association). anti bait coimmunoprecipitation, epithelial cell, prostate gland, PMID 24457600